# NF-kappa B TF proteins
Class: protein

Members:
1. nuclear factor kappa B subunit 1: NFKB1 (nuclear factor kappa B subunit 1)
2. nuclear factor kappa B subunit 2: NFKB2 (nuclear factor kappa B subunit 2)
3. REL proto-oncogene, NF-kB subunit: REL (REL proto-oncogene, NF-kB subunit)
4. RELA proto-oncogene, NF-kB subunit: RELA (RELA proto-oncogene, NF-kB subunit)
5. RELB proto-oncogene, NF-kB subunit: RELB (RELB proto-oncogene, NF-kB subunit)